# Etidronate disodium (JP19/USP)
KEGG drug D00314
Also called: Didronel (TN)

Properties
* Formula: C2H6O7P2. 2Na
* Exact mass: 249.9384
* Mol weight: 249.99

Efficacy
* Antiresorptive, Osteoporosis agent

Diseases
* Paget's disease of bone

Class
* Musculo-skeletal system agent
* DG03232  Osteoporosis agent
* DG01600  Bisphosphonate

Classification
* Anatomical Therapeutic Chemical (ATC) classification > M MUSCULO-SKELETAL SYSTEM > M05 DRUGS FOR TREATMENT OF BONE DISEASES > M05B DRUGS AFFECTING BONE STRUCTURE AND MINERALIZATION > M05BA Bisphosphonates > M05BA01 Etidronic acid
* Therapeutic category of drugs in Japan > 3  Agents affecting metabolism > 39  Other agents affecting metabolism > 399  Miscellaneous > 3999  Others
* Drug groups > Musculo-skeletal system agent > DG03232  Osteoporosis agent > DG01600  Bisphosphonate > DG00780  Etidronic acid
* Drugs listed in the Japanese Pharmacopoeia > Chemicals

Comment
* Bisphosphonate
* Therapeutic category: 3999
* ATC code: M05BA01
* Chemical structure group: DG00780
* Product (DG00780): D00314<JP>

Cross-references
* CAS: 7414-83-7
* PubChem: 7847380
* ChEBI: 4906
* LigandBox: D00314
* J-GLOBAL: J31.845K
